AVEN: pathway-derived functional interactions
Reactome functional interaction network. Organism: Homo sapiens.

AVEN inhibits (-) [inhibition, same complex, shared input] APAF1.
AVEN inhibits (-) [inhibition] CASP9, CYCS.
AVEN is functionally linked, without direction, to [same reaction] APIP, CARD8.